Compound: Confertifolin
KEGG compound C09376

Properties:
  Formula: C15H22O2
  Exact mass: 234.1620
  Mol weight: 234.33

Classification:
  Phytochemical compounds > Terpenoids > Sesquiterpenoids (C15) > Others

Cross-references:
  CAS: 1811-23-0
  PubChem: 11567
  ChEBI: 3855
  KNApSAcK: C00003236
  J-GLOBAL: J14.954C
